(7R)-3-((E)-2,4-Dinitrostyryl)-7-(2-thienylacetamido)-3-cephem-4-carboxylic acid (cpd25613) in ModelSEED biochemistry

formula C21H15N4O8S2, charge -1, mass 516.0; SMILES O=C(Cc1cccs1)N[C@@H]1C(=O)N2C(C(=O)[O-])=C(/C=C/c3ccc([N+](=O)[O-])cc3[N+](=O)[O-])CS[C@H]12; InChIKey LHNIIDJCEODSHA-OQRUQETBSA-M

Synonyms: nitrocefin

MetaCyc CPD-9234

Formed in:
- H2O [inside] + ATP [inside] + (7R)-3-((E)-2,4-Dinitrostyryl)-7-(2-thienylacetamido)-3-cephem-4-carboxylic acid [inside] => ADP [inside] + Phosphate [inside] + H+ [inside] + (7R)-3-((E)-2,4-Dinitrostyryl)-7-(2-thienylacetamido)-3-cephem-4-carboxylic acid [outside] (rxn18864, EC 3.6.3.44)